One subsystem of OptFlux repository model iMF721, a genome-scale metabolic model of an organism that the file does not name: 2 reactions and 2 genes.
The model file names no subsystems; reactions are grouped by the subsystem or pathway that their identifiers have in BiGG, VMH, KEGG or MetaCyc, so a group may be only a fragment of its pathway.

reaction | equation | compartment | EC | gene rule | PMID
Isochorismate pyruvate-hydrolase | H2O + Isochorismate → Pyruvate + 2,3-Dihydroxy-2,3-dihydrobenzoate | cytosol | 3.3.2.1 | PSHAb0276 | -
2,3-dihydro-2,3-dihydroxybenzoate:NAD+ oxidoreductase | NAD + 2,3-Dihydroxy-2,3-dihydrobenzoate ⇌ NADH + H+ + 2,3-Dihydroxybenzoate | cytosol | 1.3.1.28 | PSHAa0891 | -

Genes: PSHAb0276, PSHAa0891

Subsystem: Biosynthesis of siderophore group nonribosomal peptides